TRIM4: pathway-derived functional interactions
Reactome functional interaction network. Organism: Homo sapiens.

- TRIM4 acts on [catalysis, inhibition, same complex, shared input] TBK1.
- TRIM4 acts on [catalysis, inhibition, shared input] TRIM25.
- TRIM4 acts on [catalysis, same complex, shared input] CHUK, IKBKB, IKBKG, RIGI.
- TRIM4 is acted on by [catalysis, same complex, shared input] ITCH.
- TRIM4 is acted on by [catalysis] OTUD5, RNF216.
- TRIM4 is functionally linked, without direction, to [same complex, same reaction, shared input] NLRC5.
- TRIM4 is functionally linked, without direction, to [same complex, shared input] ATG12, ATG5, CASP10, CASP8, FADD, IKBKE, IRF3, IRF7, MAP3K1, MAVS, PCBP2, RIPK1, TANK, TRAF2, TRAF3, TRAF6.
- TRIM4 is functionally linked, without direction, to [same reaction] NLRX1.
- TRIM4 is functionally linked, without direction, to [shared input] IFIH1, RNF135, SIKE1.